Level of organisation: Tissue
Organ: olfactory epithelium
Component: object Metaplasia (D008679), action increased
Upstream events: Increase, Tissue Degeneration, Necrosis & Atrophy
Downstream events: Increase, Cell Proliferation
Taxa (evidence): rat (high), mouse (high), human (low)

Name: Increase, Respiratory or Squamous Metaplasia
Key event 869, AOP-Wiki

Part of:
- Intracellular Acidification Induced Olfactory Epithelial Injury Leading to Site of Contact Nasal Tumors (AOP 136, as key event)

How it works:
Sustained atrophy/degeneration olfactory epithelium under the influence of a cytotoxic agent leads to adaptive tissue remodeling. Cell types unique to olfactory epithelium, e.g. olfactory neurons, sustentacular cells and Bowmans glands, are replaced by cell types comprising respiratory epithelium or squamous epithelium.

How it is measured or detected:
Respiratory or squamous metaplasia is measured histologically is cross-sections of the nose after H&E staining and/or use of immunohistochemical markers to show the absence of olfactory epithelial cell types and the presence of cell types of the respiratory or squamous epithelium. Olfactory epithelium is normally composed of X cell types. Respiratory epithelium is composed of Y cell types: The squamous epithelium is composed of Z cell types. The absence of structures such as Bowmans glands and olfactory bundles are also markers of the initial step of respiratory metaplasia. Immunohistochemical staining for olfactory marker protein[1] is used to determine the absence of olfactory sensory neurons. Staining for AB/PAS-positive mucosubstances[2] is used to determine the presence mucous cells, which are normally present in respiratory epithelium. The key features of transitional epiethelium metaplasia are the presence of tall columnar cells with cilia on the luminal surface, basal cells, and nonciliated cuboidal to columnar cells[3].

Taxonomic applicability:
This event has been observed in the olfactory epithelium of rats and mice exposed by inhalation to one or more of the listed chemical initiators. Degeneration, necrosis and atrophy are expected in humans based conserved properties of the olfactory epithelium across species.

References:
- ↑ Islam, Amuzie, Harkema and Pestka (2007). Neurotoxicity and inflammation in the nasal airways of mice exposed to the macrocyclic trichothecene mycotoxin roridin a: kinetics and potentiation by bacterial lipopolysaccharide coexposure. Toxicol Sci. 98: 526-541
- ↑ Wagner, Van Dyken, Hotchkiss and Harkema (2001). Endotoxin enhancement of ozone-induced mucous cell metaplasia is neutrophil-dependent in rat nasal epithelium. Toxicol Sci. 60: 338-347
- ↑ Hardisty, Garman, Harkema, Lomax and Morgan (1999). Histopathology of nasal olfactory mucosa from selected inhalation toxicity studies conducted with volatile chemicals. Toxicol Pathol. 27: 618-627